EC 2.4.1.1: glycogen phosphorylase (BRENDA) (part 10 of 10)
Reaction: [(1->4)-alpha-D-glucosyl]n + phosphate = [(1->4)-alpha-D-glucosyl]n-1 + alpha-D-glucose 1-phosphate

Bokor, E.; Szennyes, E.; Csupasz, T.; Toth, N.; Docsa, T.; Gergely, P.; Somsak, L. C-(2-Deoxy-d-arabino-hex-1-enopyranosyl)-oxadiazoles: synthesis of possible isomers and their evaluation as glycogen phosphorylase inhibitors (2015), Carbohydr. Res., 412, 71-79.
Organisms: Oryctolagus cuniculus
Protein: PYGM (P00489)
Inhibitors (-): synthesis of possible isomers of C-(2-deoxy-d-arabino-hex-1-enopyranosyl)-oxadiazoles and evaluation as glycogen phosphorylase inhibitors, overview
Specific activity: 55 µmol/min/mg (purified muscle enzyme, pH and temperature not specified in the publication)
Names used: glycogen phosphorylase b

Bokor, E.; Szeles, Z.; Docsa, T.; Gergely, P.; Somsak, L. C-Glucopyranosyl-1,2,4-triazol-5-ones: synthesis and inhibition of glycogen phosphorylase (2016), Carbohydr. Res., 429, 128-134.
Organisms: Oryctolagus cuniculus
Protein: PYGM (P00489)
Inhibitors (-): 1-(2-naphthyl)-3-(2',3',4',6'-tetra-O-benzoyl-beta-D-glucopyranosyl)-1H-1,2,4-triazol-5(4H)-one; 1-phenyl-3-(2',3',4',6'-tetra-O-benzoyl-beta-D-glucopyranosyl)-1H-1,2,4-triazol-5(4H)-one; 3-(2',3',4',6'-tetra-O-benzoyl-beta-D-glucopyranosyl)-1H-1,2,4-triazol-5(4H)-one; 3-(beta-D-glucopyranosyl)-1-(2-naphthyl)-1H-1,2,4-triazol-5(4H)-one; 3-(beta-D-glucopyranosyl)-1-phenyl-1H-1,2,4-triazol-5(4H)-one; 3-(beta-D-glucopyranosyl)-1H-1,2,4-triazol-5(4H)-one; synthesis and evolution of C-glucopyranosyl-1,2,4-triazol-5-ones as inhibitors of glycogen phosphorylase, overview. No inhibition by 3-(beta-D-glucopyranosyl)-1-tosyl-1H-1,2,4-triazol-5(4H)-one and N1-(tert-butoxycarbonyl)-N2-phenyl-N4-(2',3',4',6'-tetra-O-benzoyl-beta-D-glucopyranosylcarbonyl)semicarbazide; N1-(2,4-dinitrophenyl)-C-(2,3,4,6-tetra-O-benzoyl-beta-D-glucopyranosyl)formamidrazone; N1-carbamoyl-C-(2,3,4,6-tetra-O-benzoyl-beta-D-glucopyranosyl)formamidrazone; N1-ethoxycarbonyl-C-(2,3,4,6-tetra-O-benzoyl-beta-D-glucopyranosyl)formamidrazone; N1-phenyl-N4-(2',3',4',6'-tetra-O-benzoyl-beta-D-glucopyranosylcarbonyl)semicarbazide
Ki: 0.191 mM for 3-(beta-D-glucopyranosyl)-1-phenyl-1H-1,2,4-triazol-5(4H)-one (pH and temperature not specified in the publication)
IC50: 0.08 mM for 3-(beta-D-glucopyranosyl)-1-(2-naphthyl)-1H-1,2,4-triazol-5(4H)-one (pH and temperature not specified in the publication); 0.35 mM for 3-(beta-D-glucopyranosyl)-1-phenyl-1H-1,2,4-triazol-5(4H)-one (pH and temperature not specified in the publication)
Source tissue: skeletal muscle
Names used: glycogen phosphorylase b

Xu, X.; Mathieu, C.; Boitard, S.E.; Dairou, J.; Dupret, J.M.; Agbulut, O.; Rodrigues-Lima, F. Skeletal muscle glycogen phosphorylase is irreversibly inhibited by mercury: molecular, cellular and kinetic aspects (2014), FEBS Lett., 588, 138-142.
Organisms: Mus musculus, Mus musculus Swiss, Oryctolagus cuniculus
Protein: Pygm (Q9WUB3) [Mus musculus, Mus musculus Swiss]; PYGM (P00489) [Oryctolagus cuniculus]
Natural substrates and products: [(1->4)-alpha-D-glucosyl]n + phosphate <=> [(1->4)-alpha-D-glucosyl]n-1 + alpha-D-glucose 1-phosphate [Oryctolagus cuniculus, Mus musculus, Mus musculus Swiss]
Activators (+): AMP [Oryctolagus cuniculus, Mus musculus]
Inhibitors (-): CH3Hg+ (irreversible inhibition, partial reactivation of the enzyme by GSH, but not by EDTA, about 80% inhibition at 0.03 mM) [Mus musculus]; CH3Hg+ (irreversible inhibition, partial reactivation of the enzyme by GSH, but not by EDTA) [Oryctolagus cuniculus]; Hg2+ (irreversible inhibition, partial reactivation of the enzyme by GSH, but not by EDTA, about 90% inhibition at 0.0125 mM Hg2+, 80% at 0.01 mM) [Mus musculus]; Hg2+ (irreversible inhibition, partial reactivation of the enzyme by GSH, but not by EDTA) [Oryctolagus cuniculus]; molecular and kinetic mechanisms of enzyme inhibition by mercury, overview [Mus musculus, Oryctolagus cuniculus]
Ki: 0.00038 mM for Hg2+ (pH 6.8, 25°C) [Oryctolagus cuniculus]; 0.043 mM for CH3Hg+ (pH 6.8, 25°C) [Oryctolagus cuniculus]
Function: malfunction (mutations that impair glycogen phosphorylase activity leads to McArdle's disease which is characterized by exercise intolerance, muscle fatigue, and cramps. The irreversible inhibition of the enzyme might represent one of the mechanisms that contribute to mercury-dependent muscle toxicity) [Oryctolagus cuniculus, Mus musculus]; metabolism (muscle glycogen phosphorylase is the rate-limiting enzyme of glycogen breakdown in skeletal muscle) [Oryctolagus cuniculus, Mus musculus]
Source tissue: C2C12 cell [Mus musculus]; myoblast [Mus musculus]; myotube [Mus musculus]; skeletal muscle [Oryctolagus cuniculus, Mus musculus]
pH optimum: 6.8 (assay at, glycogen synthesis) [Oryctolagus cuniculus, Mus musculus]
Temperature optimum: 25 °C (assay at, glycogen synthesis) [Oryctolagus cuniculus]; 37 °C (assay at, glycogen synthesis) [Mus musculus]
Names used: muscle glycogen phosphorylase [Oryctolagus cuniculus, Mus musculus]

Kyriakis, E.; Stravodimos, G.A.; Kantsadi, A.L.; Chatzileontiadou, D.S.; Skamnaki, V.T.; Leonidas, D.D. Natural flavonoids as antidiabetic agents. The binding of gallic and ellagic acids to glycogen phosphorylase b (2015), FEBS Lett., 589, 1787-1794.
Organisms: Oryctolagus cuniculus
Protein: PYGM (P00489)
Natural substrates and products: [(1->4)-alpha-D-glucosyl]n + phosphate <=> [(1->4)-alpha-D-glucosyl]n-1 + alpha-D-glucose 1-phosphate
Activators (+): AMP (allosteric activator)
Inhibitors (-): Caffeine; chrysin; ellagic acid (competitive inhibitor with respect to the substrate, glucose-1-phoshate, and non-competitive to the allosteric activator, AMP. Ellagic acid functions with glucose in a strongly synergistic mode. Determination of crystal structures of the GPb-gallic acid and GPb-ellagic acid complexes, overview); flavopiridol; gallic acid (competitive inhibitor with respect to the substrate, glucose-1-phoshate, and non-competitive to the allosteric activator, AMP)
Ki: 1.73 mM for ellagic acid (pH 6.8, 30°C); 13.4 mM for gallic acid (pH 6.8, 30°C)
Source tissue: skeletal muscle
Post-translational modification: phosphoprotein (glycogen phosphorylase a is prepared from glycogen phosphorylase b by phosphorylation through a truncated form of the catalytic subunit of rabbit skeletal muscle phosphorylase kinase)
pH optimum: 6.8 (assay at, glycogen synthesis)
Temperature optimum: 30 °C (assay at, glycogen synthesis)
Crystal structure: determination of crystal structures of the glycogen phosphorylase b-gallic acid and glycogen phosphorylase b-ellagic acid complexes, overview
Purification: native glycogen phosphorylase b from skeletal muscle, glycogen phosphorylase a is prepared from glycogen phosphorylase b by phosphorylation
Names used: glycogen phosphorylase b; GPA; GPb

Makino, Y.; Fujii, Y.; Taniguchi, M. Properties and functions of the storage sites of glycogen phosphorylase (2015), J. Biochem., 157, 451-458.
Organisms: Oryctolagus cuniculus
Protein: PYGM (P00489)
Natural substrates and products: [(1->4)-alpha-D-glucosyl]n + phosphate <=> [(1->4)-alpha-D-glucosyl]n-1 + alpha-D-glucose 1-phosphate
Substrates and products: the assay of enzyme activity at micromolar concentration of maltooligosyl-substrate is about 100 times lower than that in conventional enzyme assays using glycogen; pyridylamino-maltohexaose + alpha-D-glucose 1-phosphate <=> pyridylamino-maltoheptaose + phosphate; [(1->4)-alpha-D-glucosyl]n + phosphate <=> [(1->4)-alpha-D-glucosyl]n-1 + alpha-D-glucose 1-phosphate (bovine liver glycogen, effects of the C-terminal domain on enzyme binding to glycogen, overview)
Activators (+): AMP
KM: when maltohexaose is used as the substrate, typical Michaelis-Menten curves ar obtained
Function: the enzyme activity consists of two activities: (i) binding to the glycogen molecule and (ii) phosphorolysis of the non-reducing-end glucose residues. Activity (i) is mainly due to the activities of the two storage sites, which depend on the ionic strength of the medium and are directly inhibited by cyclodextrins. Activity (ii), the total activity of the two catalytic sites, exhibit relatively little ionic strength dependence. Because the combined activity of (i) and (ii) is deduced using glycogen as an assay substrate, the sole activity of (ii) must be measured using small maltooligosyl-substrates
Source tissue: skeletal muscle
Post-translational modification: glycoprotein (each subunit has two distinct maltooligosaccharide binding sites: a storage site and a catalytic site)
Subunits: homodimer (biologically active form, each subunit has two distinct maltooligosaccharide binding sites: a storage site and a catalytic site)
pH optimum: 6.8 (assay at, glycogen synthesis)
Temperature optimum: 37 °C (assay at, glycogen synthesis)
Names used: glycogen phosphorylase b; GPb

Begum, J.; Varga, G.; Docsa, T.; Gergely, P.; Hayes, J.; Juhasz, L.; Somsak, L. Computationally motivated synthesis and enzyme kinetic evaluation of N-(beta-D-glucopyranosyl)-1,2,4-triazolecarboxamides as glycogen phosphorylase inhibitors (2015), MedChemComm, 6, 80-89.
Organisms: Oryctolagus cuniculus
Protein: PYGM (P00489)
Natural substrates and products: [(1->4)-alpha-D-glucosyl]n + phosphate <=> [(1->4)-alpha-D-glucosyl]n-1 + alpha-D-glucose 1-phosphate
Inhibitors (-): D-glucose (physiological inhibitor); computationally motivated synthesis, using N-(2,3,4,6-tetra-O-acetyl-beta-D-glucopyranosyl)-tetrazole-5-carboxamide as starting material, and enzyme kinetic evaluation of N-(beta-D-glucopyranosyl)-1,2,4-triazolecarboxamides as glycogen phosphorylase inhibitors, overview. No inhibition by 3b and 4b. Ki values are calculated from the IC50 values by the ChengPrusoff equation: Ki = IC50/(1 + [S]/Km). Comparison of the relative energies of different tautomers and conformations of the 1,2,4-triazole for models of the N-(beta-D-glucopyranosyl)-1,2,4-triazolecarboxamides, quantum mechanics/molecular mechanics calculations and modeling. No inhibition by 3b and 4b
Ki: 1.7 mM for D-glucose (pH and temperature not specified in the publication)
Source tissue: skeletal muscle
Names used: glycogen phosphorylase b

Agius, L. Role of glycogen phosphorylase in liver glycogen metabolism (2015), Mol. Aspects Med., 46, 34-45.
Organisms: Homo sapiens
Protein: PYGL (P06737)
Activators (+): AMP (AMP causes little activation of liver glycogen phosphorylase b except in conditions of high concentrations of sulfate and other anions. Liver phosphorylase binds AMP with lower affinity than the muscle isoform and while AMP increases its affinity for glucose 1-phosphate this effect is smaller than for the muscle isoform); Insulin (Insulin promotes conversion of GPa to GPb via protein kinase B activation); the muscle isoform of phosphorylase is activated by phosphorylation (GPb to GPa conversion)
Inhibitors (-): Caffeine (inhibition of the liver enzyme, counteracted by AMP); D-glucose (liver GPa is inhibited by glucose); glucose 6-phosphate (inhibits the phosphorylated and unphosphorylated enzyme forms. Binding of glucose 6-phosphate to the muscle isozyme is competitive with binding of AMP, but it also stabilizes a conformation that is more tense than the native T-state enzyme. Inhibition of muscle GPa enzyme activity by G6P is additive with inhibition by glucose); riboflavin (inhibition of the liver enzyme, counteracted by AMP); uric acid (inhibition of the liver enzyme, counteracted by AMP)
Function: metabolism (glycogen degradation and synthesis during the diurnal cycle are mediated by changes in the activities of phosphorylase and glycogen synthase. Phosphorylase is regulated by phosphorylation of Ser14. Only the phosphorylated form of liver phosphorylase (GPa) is catalytically active. Interconversion between GPa and GPb (unphosphorylated) is dependent on the activities of phosphorylase kinase and of phosphorylase phosphatase. The latter comprises protein phosphatase-1 in conjunction with a glycogen-targeting protein (G-subunit) of the PPP1R3 family. Both GPa and phosphorylated glycogen synthase serve as substrates for the catalytic subunit of protein phosphatase-1 in association with G-subunits); despite a high degree of conservation of residues between liver and muscle isoforms in the ligand binding residues at the catalytic and allosteric sites, the kinetic properties of liver phosphorylase differ from the muscle isoform; physiological function (all three isoforms of phosphorylase are regulated allosterically by binding of several metabolite effectors and by reversible phosphorylation of Ser14. The phosphorylase exists as an equilibrium of conformational states, represented by the active conformation (relaxed or R-state) and an inactive conformation (Tense or T-state). The R-state has a high affinity for substrates and certain allosteric effectors such as AMP. The T-state has a low affinity for the substrates, glycogen and phosphate. Although GPb is essentially catalytically inactive in the liver, the various allosteric effectors that stabilize the T-state or R-state determine the interconversion of GPa and GPb through altered accessibility of the phospho residue to the catalytic subunit of protein phosphatase-1, PP1c. D-Glucose is the main physiological ligand that promotes conversion of GPa to GPb in liver, conversion of GPa to GPb by PP1c bound to a G-subunit, overview)
Source tissue: liver; skeletal muscle
Post-translational modification: phosphoprotein (the muscle isoform of phosphorylase is activated by phosphorylation (GPb to GPa conversion))
Crystal structure: crystallization and structure determination of liver and muscle enzymes
Names used: GPA; GPb

Zhao, N.; Hou, M.; Wang, T.; Chen, Y.; Lv, Y.; Li, Z.; Zhang, R.; Xin, W.; Zou, X.; Hou, L. Cloning and expression patterns of the brine shrimp (Artemia sinica) glycogen phosphorylase (GPase) gene during development and in response to temperature stress (2014), Mol. Biol. Rep., 41, 9-18.
Organisms: Artemia sinica
Protein: I3QKR5 (collected from a salt lake, YunCheng, Shanxi Province, China)
Natural substrates and products: [(1->4)-alpha-D-glucosyl]n + phosphate <=> [(1->4)-alpha-D-glucosyl]n-1 + alpha-D-glucose 1-phosphate
KM: an allosteric enzyme existing as two interconvertible forms: phosphorylase a (active type) and phosphorylase b (inactive type)
Function: metabolism (glycogen phosphorylase is a key enzyme involved in intracellular glycogen catabolism, catalyzing the first step in glycogen degradation. In the diapause, GPase catalyzes glycogen into the closely related molecule, sorbitol. The GPase gene expression is stress-related and might play an important role in Artemia development and metabolism)
Expression: expression patterns of the glycogen phosphorylase gene during development and in response to temperature stress, overview. Expression is downregulated at temperatures ranging from 20°C to 25°C and is subsequently upregulated in the range 5-15°C
Localisation: cytoplasm; membrane; prediction of protein subcellular localization of the GPase indicates that 52.3% is located in the cytoplasm, 21.7% in the nucleus, 17.4% in the mitochondria and 4.3% in the cytoskeleton and plasma membrane; nucleus
Source tissue: brain; cyst; wide distribution of the GPase gene during different developmental stages, expression analysis, overview
Subunits: homodimer (2 * 92500, SDS-PAGE, 2 * 98190, sequence calculation)
Molecular weight: 92500 Da (2 * 92500, SDS-PAGE, 2 * 98190, sequence calculation); 98190 Da (2 * 92500, SDS-PAGE, 2 * 98190, sequence calculation); 190000 Da (about)
pI: 5.67 (sequence calcualtion)
Cloning: GPase gene, DNA and amino acid sequence determination and analysis, sequence comparison, phylogenetic analysis, quantitative real-time PCR enzyme expression analysis, expression in Escherichia coli strain DH5alpha
Names used: alpha-1,4 glucan phosphorylase (UniProt); GPase

Diaz-Lobo, M.; Garcia-Amoros, J.; Fita, I.; Velasco, D.; Guinovart, J.J.; Ferrer, J.C. Selective photoregulation of the activity of glycogen synthase and glycogen phosphorylase, two key enzymes in glycogen metabolism (2015), Org. Biomol. Chem., 13, 10072.
Organisms: Rattus norvegicus
Protein: Pygm (P09812)
Natural substrates and products: [(1->4)-alpha-D-glucosyl]n + phosphate <=> [(1->4)-alpha-D-glucosyl]n-1 + alpha-D-glucose 1-phosphate
Substrates and products: glycogen phosphorylase activity is measured in the direction of glycogen degradation (phosphorolysis)
Inhibitors (-): 4-((E)-azobenzene)-beta-D-glucoside; 4-((Z)-azobenzene)-beta-D-glucoside; slight inhibition by azobenzene glucosides. After irradiation and subsequent conversion to the (Z)-form, the inhibitory potency of the azobenzene glucoside does not significantly change for the rat muscle enzyme form. The anomeric ratio of alpha:beta form is approximately 1:4
IC50: 0.032 mM for 4-((Z)-azobenzene)-beta-D-glucoside (enzyme after irradiation and subsequent conversion to the (Z)-form, pH 7.0, 30°C); 1.6 mM for 4-((E)-azobenzene)-beta-D-glucoside (untreated enzyme, pH 7.0, 30°C)
Function: metabolism (glycogen synthase and glycogen phosphorylase are the two enzymes that control, respectively, the synthesis and degradation of this polysaccharide)
Source tissue: skeletal muscle
pH optimum: 7 (assay at)
Temperature optimum: 30 °C (assay at)
Application: drug development (the enzyme glycogen phosphorylase constitutes an adequate pharmacological target to modulate cellular glycogen levels, by means of inhibition of its catalytic activity)

Boeck, B.; Schinzel, R. Purification and characterisation of an alpha-glucan phosphorylase from the thermophilic bacterium Thermus thermophilus (1996), Eur. J. Biochem., 239, 150-155 .
Organisms: Thermus thermophilus
Substrates and products: glycogen + phosphate -> alpha-D-glucose 1-phosphate + ?; maltoheptaose + phosphate -> maltohexaose + alpha-D-glucose 1-phosphate; maltotetraose + phosphate <=> maltotriose + alpha-D-glucose 1-phosphate; maltotriose + alpha-D-glucose 1-phosphate -> maltotetraose + phosphate
Cofactors: pyridoxal 5'-phosphate (the enzyme contains 1 M pyridoxal 5'-phosphate per M of subunit)
Inhibitors (-): alpha-D-glucose-methylenephosphonate (competitive inhibitor); gluconolactone (competitive inhibitor); NaAsO2 (competitive inhibitor with respect to phosphate)
Ki: 0.1 mM for alpha-D-glucose-methylenephosphonate (70°C, pH not specified in the publication); 3.3 mM for gluconolactone (70°C, pH not specified in the publication); 4.1 mM for NaAsO2 (70°C, pH not specified in the publication)
KM: 1.2 mM for alpha-D-glucose 1-phosphate (synthesis reaction, cosubstrate: maltotetraose, pH 6.5, 70°C); 1.7 mM for maltoheptaose (degradation direction, cosubstrate: phosphate, pH 6.5, 30°C); 1.9 mM for phosphate (degradation direction, cosubstrate: maltoheptaose, pH 6.5, 30°C); 2.2 mM for phosphate (degradation direction, cosubstrate: maltoheptaose, pH 6.5, 70°C); 2.8 mM for maltotetraose (degradation direction, cosubstrate: phosphate, pH 6.5, 30°C); 3.6 mM for maltoheptaose (degradation direction, cosubstrate: phosphate, pH 6.5, 70°C); 4.8 mM for maltotetraose (degradation direction, cosubstrate: phosphate, pH 6.5, 70°C); 12.7 mM for maltotetraose (synthesis reaction, cosubstrate: alpha-D-glucose 1-phosphate, pH 6.5, 70°C); 13.4 mM for maltotriose (synthesis reaction, cosubstrate: alpha-D-glucose 1-phosphate, pH 6.5, 70°C)
Subunits: dimer (2 * 90000, While at 25°C the subunit composition of the thermophilic enzyme is an octameric form, the preferential form at the optimum temperature of 70°C seems to be a dimer); octamer (8 * 90000, While at 25°C the subunit composition of the thermophilic enzyme is an octameric form, the preferential form at the optimum temperature of 70°C seems to be a dimer)
Temperature optimum: 70 °C (in the pH range 5.5-6.5)
Temperature range: 50-90 °C (50°C: about 50% of maximal activity, 90°C: about 40% of maximal activity)

Leonidas, D.D.; Zographos, S.E.; Tsitsanou, K.E.; Skamnaki, V.T.; Stravodimos, G.; Kyriakis, E. Glycogen phosphorylase revisited extending the resolution of the R- and T-state structures of the free enzyme and in complex with allosteric activators (2021), Acta Crystallogr. F Struct. Biol. Commun., 77, 303-311.
Organisms: Oryctolagus cuniculus
Protein: PYGM (P00489)
Natural substrates and products: [(1->4)-alpha-D-glucosyl]n + phosphate -> [(1->4)-alpha-D-glucosyl]n-1 + alpha-D-glucose 1-phosphate
Function: physiological function (key enzyme in glycogen metabolism)
Source tissue: muscle
Crystal structure: structures of T-state and R-state free enzyme together with those of R-state enzyme in complex with AMP and IMP at high resolution using X-ray data collected from crystals grown from preformed enzyme-AMP and enzyme-IMP complexes